AMP biosynthesis via salvage pathway in Toxoplasma gondii

Class: Purine metabolism

Sub-pathway: AMP from adenosine
Step 1 of 1: Adenosine kinase, gene AK, UniProt Q9TVW2, EC 2.7.1.20
  adenosine + ATP = AMP + ADP + H(+) [RHEA:20824]
  Cofactors: Mg(2+)
  Function: ATP-dependent phosphorylation of adenosine and other related nucleoside analogs to monophosphate derivatives (By similarity). It is a key purine metabolic enzyme in the opportunistic parasitic protozoan toxoplasma gondii as it cannot synthesize purines de novo (By similarity).
  Evidence for the pathway: by similarity
